Bionic bearing-inspired lubricating microspheres characterized by immunomodulatory for osteoarthritis treatment
PMC12180219

Text mining of the figure suggests these Homo sapiens genes: MMP9, ACAN, SOX9, PLG, TNF, MMP3, MMP13, ADAMTS4
